# AP-2 complex
Type: complex
Organism: Homo sapiens
Identifier: SIGNOR-C245
Members: AP2A2, AP2S1, AP2B1, AP2M1

Curated causal relations that act on it:
1. ATP6V1H (V-type proton ATPase subunit H) up-regulates the activity of AP-2 complex (complex) by binding.
  Evidence (PMID 29782852; Mus musculus, bone marrow stromal cell): ATP6V1H interacts with TGF-β receptor I and AP-2 complex to regulate the proliferation and differentiation of BMSCs. Lack of ATP6V1H function decreases bone formation in vivo
2. NECAP1 (Adaptin ear-binding coat-associated protein 1) up-regulates the activity of AP-2 complex (complex) by binding.
  Evidence (PMID 24130457; Homo sapiens): Knockdown and functional rescue studies demonstrate that through these interactions, NECAP 1 and AP-2 cooperate to increase the probability of clathrin-coated vesicle formation and to control the number, size, and cargo content of the vesicles.
3. AP2A2 (AP-2 complex subunit alpha-2) is a component of AP-2 complex (complex).
  Evidence (PMID 31671891): The most important endocytic adaptor is the heterotetrameric AP-2 complex made up of the large alpha- and beta2-adaptin subunits, the medium-sized mu2-subunit and a small sigma2-subunit
4. AP2B1 (AP-2 complex subunit beta) is a component of AP-2 complex (complex).
  Evidence (PMID 31671891): The most important endocytic adaptor is the heterotetrameric AP-2 complex made up of the large alpha- and beta2-adaptin subunits, the medium-sized mu2-subunit and a small sigma2-subunit
5. AP2M1 (AP-2 complex subunit mu) is a component of AP-2 complex (complex).
  Evidence (PMID 31671891): The most important endocytic adaptor is the heterotetrameric AP-2 complex made up of the large alpha- and beta2-adaptin subunits, the medium-sized mu2-subunit and a small sigma2-subunit
6. AP2S1 (AP-2 complex subunit sigma) is a component of AP-2 complex (complex).
  Evidence (PMID 31671891): The most important endocytic adaptor is the heterotetrameric AP-2 complex made up of the large alpha- and beta2-adaptin subunits, the medium-sized mu2-subunit and a small sigma2-subunit